iYali: Transport, nucleus
Organism: Yarrowia lipolytica
2 reactions.

reaction | equation | compartment | EC | gene rule | PMID
y103632: 1-phosphatidyl-1D-myo-inositol 4,5-bisphosphate transport, nucleus-cytoplasm | 1-phosphatidyl-1D-myo-inositol 4,5-bisphosphate [nucleus] <-> 1-phosphatidyl-1D-myo-inositol 4,5-bisphosphate [cytoplasm] | several | - | - | -
y103640: diglyceride transport, nucleus-cytoplasm | diglyceride [nucleus] <-> diglyceride [cytoplasm] | several | - | - | -